Pathway: phosphatidylethanolamine biosynthesis
Organism: Prosthecochloris aestuarii (strain DSM 271 / SK 413)

Class: Phospholipid metabolism

Sub-pathway: phosphatidylethanolamine from CDP-diacylglycerol
Step 2 of 2: Phosphatidylserine decarboxylase proenzyme, gene psd (Paes_0540), UniProt B4S5J9, EC 4.1.1.65
  a 1,2-diacyl-sn-glycero-3-phospho-L-serine + H(+) = a 1,2-diacyl-sn-glycero-3-phosphoethanolamine + CO2 [RHEA:20828]
  Cofactors: pyruvate
  Location: Cell membrane; Peripheral membrane protein
  Function: Catalyzes the formation of phosphatidylethanolamine (PtdEtn) from phosphatidylserine (PtdSer).
  Evidence for the pathway: by sequence model
